Text mining of the figure suggests these Homo sapiens genes: SMO, PTCH1, SUFU

Caption: Hedgehog (Hh) signalling: (A) In an unbound state, patched (PTCH1) is localised in the cilia. In the absence of bound Hh ligands, full-length GLI family zinc finger 3 (GLI3) protein (GLI-FL) is proteolytically cleaved to form a repressed form of GLI3 (GLI3-R) which represses the expression of downstream genes controlled by Hh pathway. (B) When Hh ligands bind to PTCH1, it translocates out of the cilium. Simultaneously, smoothened (SMO), translocates and enriches into the ciliary compartment. SMO activates the GLI transcription factors GLI-A (made of GLI1 and GLI2). GLI-A translocates into the nucleus where its dynamic balance with GLI-R determines the output of downstream Hh genes (Modified and redrawn using BioRender.com []).
Paper: Nephronophthisis-Pathobiology and Molecular Pathogenesis of a Rare Kidney Genetic Disease. Shabarni Gupta, et al. Genes (Basel). 2021 Nov;12(11):1762. PMC8623546, F9
Pathway figure: Nephronophthisis-Pathobiology and Molecular Pathogenesis of a Rare Kidney Genetic Disease
